Reaction: 3-sulfino-L-alanine:2-oxoglutarate aminotransferase
KEGG reaction R02619

## Equation
3-Sulfino-L-alanine + 2-Oxoglutarate <=> 3-Sulfinylpyruvate + L-Glutamate

## Compounds
L-Glutamate (C00025, C5H9NO4)
2-Oxoglutarate (C00026, C5H6O5)
3-Sulfino-L-alanine (C00606, C3H7NO4S)
3-Sulfinylpyruvate (C05527, C3H4O5S)

## Substrate-product pairs
L-Glutamate / 2-Oxoglutarate (RC00006)
3-Sulfino-L-alanine / 3-Sulfinylpyruvate (RC00006)

## Pathways
Cysteine and methionine metabolism (map00270)
Metabolic pathways (map01100)

## Enzymes
aspartate transaminase (EC 2.6.1.1)

## Orthologs
aspartate aminotransferase, chloroplastic (ASP5, K00811): Arabidopsis ASP5
aspartate aminotransferase (aspB, K00812)
aspartate aminotransferase (aspC, K00813): E. coli aspC
aspartate aminotransferase (yhdR, K11358)
aspartate aminotransferase, cytoplasmic (GOT1, AAT2, K14454): human GOT1L1, GOT1; budding yeast AAT2; Arabidopsis ASP4, ASP3, ASP2
aspartate aminotransferase, mitochondrial (GOT2, K14455): human GOT2; budding yeast AAT1; Arabidopsis ASP1

## Cross-references
RHEA: 70298
